Fatty acid elongation in Papiliotrema laurentii
Subsystem of papla-GEM, a genome-scale metabolic model of Papiliotrema laurentii. It holds 16 reactions and 3 genes.

1. B-hydroxyacyl-CoA dehydratase (trans-tetradec-2-enoyl-CoA) (r_2168), EC 4.2.1.134
   (S)-3-hydroxytetradecanoyl-CoA ⇌ H2O + trans-tetradec-2-enoyl-CoA  (endoplasmic reticulum membrane)
   Genes: PAPLA_05164

2. trans-2-enoyl-CoA reductase (n-C14:0CoA) (r_2175), EC 1.3.1.93
   H+ + NADPH + trans-tetradec-2-enoyl-CoA → myristoyl-CoA + NADP(+)  (endoplasmic reticulum membrane)
   Genes: PAPLA_04901

3. B-hydroxyacyl-CoA dehydratase (trans-hexadec-2-enoyl-CoA) (r_2169), EC 4.2.1.134
   (S)-3-hydroxypalmitoyl-CoA ⇌ H2O + trans-hexadec-2-enoyl-CoA  (endoplasmic reticulum membrane)
   Genes: PAPLA_05164

4. trans-2-enoyl-CoA reductase (n-C16:0CoA) (r_2176), EC 1.3.1.93
   H+ + NADPH + trans-hexadec-2-enoyl-CoA → palmitoyl-CoA + NADP(+)  (endoplasmic reticulum membrane)
   Genes: PAPLA_04901

5. B-hydroxyacyl-CoA dehydratase (trans-octadec-2-enoyl-CoA) (r_2170), EC 4.2.1.134
   3-hydroxyoctadecanoyl-CoA ⇌ H2O + trans-octadec-2-enoyl-CoA  (endoplasmic reticulum membrane)
   Genes: PAPLA_05164

6. trans-2-enoyl-CoA reductase (n-C18:0CoA) (r_2177), EC 1.3.1.93
   H+ + NADPH + trans-octadec-2-enoyl-CoA → stearoyl-CoA + NADP(+)  (endoplasmic reticulum membrane)
   Genes: PAPLA_04901

7. B-hydroxyacyl-CoA dehydratase (trans-icos-2-enoyl-CoA) (r_2171), EC 4.2.1.134
   3-hydroxyicosanoyl-CoA ⇌ H2O + trans-icos-2-enoyl-CoA  (endoplasmic reticulum membrane)
   Genes: PAPLA_05164

8. trans-2-enoyl-CoA reductase (n-C20:0CoA) (r_2178), EC 1.3.1.93
   H+ + NADPH + trans-icos-2-enoyl-CoA → icosanoyl-CoA + NADP(+)  (endoplasmic reticulum membrane)
   Genes: PAPLA_04901

9. B-hydroxyacyl-CoA dehydratase (trans-docos-2-enoyl-CoA) (r_2172), EC 4.2.1.134
   3-hydroxydocosanoyl-CoA ⇌ H2O + trans-docos-2-enoyl-CoA  (endoplasmic reticulum membrane)
   Genes: PAPLA_05164

10. trans-2-enoyl-CoA reductase (n-C22:0CoA) (r_2179), EC 1.3.1.93
   H+ + NADPH + trans-docos-2-enoyl-CoA → docosanoyl-CoA + NADP(+)  (endoplasmic reticulum membrane)
   Genes: PAPLA_04901

11. B-hydroxyacyl-CoA dehydratase (trans-tetracos-2-enoyl-CoA) (r_2173), EC 4.2.1.134
   3-hydroxytetracosanoyl-CoA ⇌ H2O + trans-tetracos-2-enoyl-CoA  (endoplasmic reticulum membrane)
   Genes: PAPLA_05164

12. trans-2-enoyl-CoA reductase (n-C24:0CoA) (r_2180), EC 1.3.1.93
   H+ + NADPH + trans-tetracos-2-enoyl-CoA → tetracosanoyl-CoA + NADP(+)  (endoplasmic reticulum membrane)
   Genes: PAPLA_04901

13. B-hydroxyacyl-CoA dehydratase (trans-hexacos-2-enoyl-CoA) (r_2174), EC 4.2.1.134
   (S)-3-hydroxyhexacosanoyl-CoA ⇌ H2O + trans-hexacos-2-enoyl-CoA  (endoplasmic reticulum membrane)
   Genes: PAPLA_05164

14. trans-2-enoyl-CoA reductase (n-C26:0CoA) (r_2181), EC 1.3.1.93
   H+ + NADPH + trans-hexacos-2-enoyl-CoA → NADP(+) + hexacosanoyl-CoA  (endoplasmic reticulum membrane)
   Genes: PAPLA_04901

15. oleoyl-CoA desaturase (n-C18:1CoA - n-C18:2CoA), ER membrane (y300009), EC 1.14.19.1
   H+ + oxygen + NADH + oleoyl-CoA → linoleoyl-CoA + 2 H2O + NAD  (endoplasmic reticulum membrane)

16. peroxisomal acyl-CoA thioesterase (r_0844), EC 3.1.2.2
   decanoyl-CoA + H2O → CoA + decanoate + H+  (peroxisome)
   Genes: PAPLA_00301

Genes: PAPLA_05164, PAPLA_04901, PAPLA_00301